xylan degradation locus of Bacteroides xylanisolvens (PUL0392)
============================================================

Experimentally studied polysaccharide utilization locus (dbCAN-PUL).
Substrate: xylan
Direction: degradation
Organism: Bacteroides xylanisolvens
Genome: FP929033.1, 5671246-5693505
Loci: BXY_46530-BXY_46630
Evidence: RT-PCR,  qPCR
PMID: 27142817
CAZyme families: CE20|CE20,GH13_14,GH67
Paper: Xylan degradation by the human gut Bacteroides xylanisolvens XB1A(T) involves two distinct gene clusters that are linked at the transcriptional level. 27142817, BMC Genomics. 2016 May 4;17:326. doi: 10.1186/s12864-016-2680-8.

BACKGROUND: Plant cell wall (PCW) polysaccharides and especially xylans constitute an important part of human diet. Xylans are not degraded by human digestive enzymes in the upper digestive tract and therefore reach the colon where they are subjected to extensive degradation by some members of the symbiotic microbiota. Xylanolytic bacteria are the first degraders of these complex polysaccharides and they release breakdown products that can have beneficial effects on human health. In order to understand better how these bacteria metabolize xylans in the colon, this study was undertaken to investigate xylan breakdown by the prominent human gut symbiont Bacteroides xylanisolvens XB1A(T). RESULTS: Transcriptomic analyses of B. xylanisolvens XB1A(T) grown on insoluble oat-spelt xylan (OSX) at mid- and late-log phases highlighted genes in a polysaccharide utilization locus (PUL), hereafter called PUL 43, and genes in a fragmentary remnant of another PUL, hereafter referred to as rPUL 70, which were highly overexpressed on OSX relative to glucose. Proteomic analyses supported the up-regulation of several genes belonging to PUL 43 and showed the important over-production of a CBM4-containing GH10 endo-xylanase. We also show that PUL 43 is organized in two operons and that the knockout of the PUL 43 sensor/regulator HTCS gene blocked the growth of the mutant on insoluble OSX and soluble wheat arabinoxylan (WAX). The mutation not only repressed gene expression in the PUL 43 operons but also repressed gene expression in rPUL 70. CONCLUSION: This study shows that xylan degradation by B. xylanisolvens XB1A(T) is orchestrated by one PUL and one PUL remnant that are linked at the transcriptional level. Coupled to studies on other xylanolytic Bacteroides species, our data emphasize the importance of one peculiar CBM4-containing GH10 endo-xylanase in xylan breakdown and that this modular enzyme may be used as a functional marker of xylan degradation in the human gut. Our results also suggest that B. xylanisolvens XB1A(T) has specialized in the degradation of xylans of low complexity. This functional feature may provide a niche to all xylanolytic bacteria harboring similar PULs. Further functional and ecological studies on fibrolytic Bacteroides species are needed to better understand their role in dietary fiber degradation and their impact on intestinal health.

Genes in order:

BXY_46530, 1-2475 (-): hypothetical protein
BXY_46540, 2507-3934 (-): SusD family.
BXY_46550, 3956-7549 (-): transporter, TC 1.B.14.6.1
BXY_46570, 10109-10624 (-): transcription factor, GerE,DBD-SUPERFAMILY + 0039939
BXY_46590, 12257-14398 (-): CAZyme, GH67
BXY_46610, 16656-18140 (-): transporter, TC 2.A.2.3.6
BXY_46620, 18162-19808 (-): CAZyme, CE20 + CE20
BXY_46630, 20254-22260 (-): CAZyme, GH13_14